manganese-transporting P-type ATPase
KEGG ortholog K14950
Symbol: ATP13A1, SPF1
EC: 7.2.2.-

Functional classification
- KEGG Orthology (KO) > Not Included in Pathway or Brite > Unclassified: metabolism > Enzymes with EC numbers

Genes in model organisms
- Homo sapiens (human): ATP13A1
- Mus musculus (house mouse): Atp13a1
- Drosophila melanogaster (fruit fly): CG6230
- Caenorhabditis elegans (nematode): catp-8
- Saccharomyces cerevisiae (budding yeast): SPF1
- Arabidopsis thaliana (thale cress): PDR2
- Rattus norvegicus (rat): Atp13a1
- Danio rerio (zebrafish): atp13a1
- Schizosaccharomyces pombe (fission yeast): cta4
- Oryza sativa japonica (Japanese rice): 4338738

Cross-references
- COG: COG0474
- GO: 0015410
- TC: 3.A.3.10

References
- Cohen Y et al. The yeast p5 type ATPase, spf1, regulates manganese transport into the endoplasmic reticulum. PLoS One 8:e85519 (2013) doi:10.1371/journal.pone.0085519
